# fructose-6-phosphate aldolase 2
KEGG ortholog K08314
Symbol: fsaB, talC
EC: 4.1.2.-

Genes in model organisms:
* Escherichia coli K-12 MG1655: fsaB
